Data on one enzyme class from the literature (BRENDA) (part 2 of 8)
Reaction: a 3-oxo-5alpha-steroid + NADP+ = a 3-oxo-DELTA4-steroid + NADPH + H+

Reaction and mechanism:
- a 3-oxo-5alpha-steroid + NADP+ = a 3-oxo-DELTA4-steroid + NADPH + H+ (kinetic mechanism); Rattus norvegicus [Campbell 1989]
- a 3-oxo-5alpha-steroid + NADP+ = a 3-oxo-DELTA4-steroid + NADPH + H+ (mechanism); Homo sapiens, Rattus norvegicus [Holt 1990b]
- a 3-oxo-5alpha-steroid + NADP+ = a 3-oxo-DELTA4-steroid + NADPH + H+ (reaction mechanism); Homo sapiens [Occhiato 2004]
- a 3-oxo-5alpha-steroid + NADP+ = a 3-oxo-DELTA4-steroid + NADPH + H+ (sequential mechanism); Rattus norvegicus [Campbell 1989]
- a 3-oxo-5alpha-steroid + NADP+ = a 3-oxo-DELTA4-steroid + NADPH + H+ (structure-activity relationship); Homo sapiens, Rattus norvegicus [Holt 1990a]

Natural substrates and products:
- role of enzyme in initiation of spermatogenensis; Rattus norvegicus [Killian 2003]
- 5alpha-pregnan-3,20-dione + NADP+ <=> progesterone + NADPH + H+; Mus musculus [Tanchuck 2009]
- progesterone + NADPH + H+ -> 5alpha-pregnan-3-20-dione + NADP+; Digitalis purpurea, Digitalis lanata, Digitalis lanata VIII, Mus musculus [Seitz 1994, Lindemann 1997, Roselli.C.E.; Snipes 1984]
- progesterone + NADPH + H+ -> 5alpha-pregnan-3-20-dione + NADP+ (biosynthesis of cardenolides); Digitalis lanata [Wendroth 1990]
- progesterone + NADPH + H+ -> 5alpha-pregnan-3-20-dione + NADP+ (riboflavin-deficient diet decreases the enzyme activity, after 5 weeks no activity is remaining); Rattus norvegicus [Bertics 1984b]
- progesterone + NADPH + H+ <=> 5alpha-pregnan-3-20-dione + NADP+; Rattus norvegicus [Li 1997]
- progesterone + NADPH + H+ <=> 5alpha-pregnan-3-20-dione + NADP+ (activity is higher in hypothalamus of non-lactating female rats than in lactating); Rattus norvegicus [Karavolas 1993]
- progesterone + NADPH + H+ => 5alpha-pregnan-3-20-dione + NADP+; Digitalis lanata [Stuhlemmer 1996]
- testosterone + NADPH + H+ -> 17beta-hydroxy-5alpha-androstan-3-one + NADP+; Sus scrofa [Watkins 1986a]
- testosterone + NADPH + H+ -> 5alpha-dihydrotestosterone + NADP+; Mesocricetus auratus, Homo sapiens, Homo sapiens CRL-1740 [Cabeza 2004, Baldinotti 2008, Oliveira 2008, Srivilai 2017a, Srivilai 2017b]
- testosterone + NADPH + H+ -> 5alpha-dihydrotestosterone + NADP+ (product: 5alpha-dihydrotestosterone is a more potent androgen, regulatory function, overview); Rattus norvegicus [Lee 2004]
- testosterone + NADPH + H+ -> 5alpha-dihydrotestosterone + NADP+ (product: 5alpha-dihydrotestosterone is a potent androgen, abnormal overproduction is associated with pathologies of mainly prostate and skin, e.g. benign prostatic hyperplasia, prostate cancer, acne, androgenetic alopecia in men, and hirsutism in women, with different involvement of the isozymes); Homo sapiens [Occhiato 2004]
- testosterone + NADPH + H+ -> 5alpha-dihydrotestosterone + NADP+ (product: dihydrotestosterone is a more potent androgen, regulatory function, overview); Homo sapiens [Lee 2004]
- testosterone + NADPH + H+ -> dihydrotestosterone + NADP+; Rattus norvegicus [Wu 2017, Guo 2017]
- testosterone + NADPH + H+ <=> 5alpha-dihydrotestosterone + NADP+ (the enzyme performs conversion of testosterone to dihydrotestosterone); Homo sapiens [Wang 2010]
- testosterone + NADPH + H+ => 17beta-hydroxy-5alpha-androstan-3-one + NADP+; Rattus norvegicus [Enderle-Schmitt 1989]

Substrates and products:
- neither Km nor Vmax for both corticosterone and testosterone are significantly different among reproductive periods; Rhinella arenarum [Tesone 2012]
- no activity for campestenone; Arabidopsis thaliana [Rosati 2005]
- testosterone and 20alpha-hydroxy-4-pregnen-3-one can act in place of progesterone; Rattus norvegicus [Cheng 1975a]
- testosterone is less effective; Rattus norvegicus [Cheng 1975a, Cheng 1975b]
- 11alpha-hydroxyprogesterone + NADPH + H+ -> 11alpha-hydroxydihydroprogesterone + NADP+; Homo sapiens [Gent 2019]
- 11beta,17alpha-dihydroxyprogesterone + NADPH + H+ -> 11beta,17alpha-hydroxydihydroprogesterone + NADP+; Homo sapiens [Gent 2019]
- 11beta-hydroxyprogesterone + NADPH + H+ -> 11beta-hydroxydihydroprogesterone + NADP+; Homo sapiens [Gent 2019]
- 17-epitestosterone + NADPH -> ?; Rattus norvegicus [Koninckx 1979]
- 17alpha,21-dihydroxypregn-4-ene-3,11,20-trione + NADPH => 17alpha,21-dihydroxy-5alpha-pregnan-3,11,20-trione + NADP+ (trivial name cortisone); Rattus norvegicus [McGuire 1960]
- 17alpha,21-dihydroxypregn-4-ene-3,20-dione + NADPH -> 17alpha,21-dihydroxy-5alpha-pregnane-3,20-dione; Rattus norvegicus [McGuire 1960]
- 17alpha-hydroxyprogesterone + NADPH + H+ -> 17alpha-hydroxy-5alpha-pregnan-3,20-dione + NADP+; Homo sapiens [Peng 2020]
- 17alpha-hydroxyprogesterone + NADPH => 17alpha-hydroxy-5alpha-pregnan-3,20-dione + NADP+; Rattus norvegicus [Moore 1975]
- 17beta-methyl-androsta-4,9-dien-3-one + NADPH -> 17beta-methyl-5alpha-androst-9-en-3-one + NADP+; Rattus norvegicus [McGuire 1960]
- 20-alpha-hydroxypregn-4-ene-3one + NADPH -> 20-alpha-hydroxy-5alpha-pregnan-3-one + NADP+; Homo sapiens, Macaca fascicularis [Moore 1976, Levy 1995]
- 20-alpha-hydroxypregn-4-ene-3one + NADPH => 20-alpha-hydroxy-5alpha-pregnan-3-one + NADP+; Rattus norvegicus [Moore 1975]
- 20alpha-hydroxy-4-pregnen-3-one + NADPH -> 20alpha-hydroxy-5-beta-pregnan-3-one + NADP+ (more reactive than progesterone); Rattus norvegicus [Cheng 1975a, Cheng 1975b]
- 21-hydroxypregn-4-ene-3,20-dione + NADPH -> 21-hydroxy-5alpha-pregnan-3,20-dione + NADP+; Rattus norvegicus [McGuire 1960]
- 3-keto-delta4-abiraterone + NADPH + H+ -> ? + NADP+; Homo sapiens [Peng 2020]
- androstenediol + NADPH => 5alpha-androstan-3beta,17beta-diol + NADP+; Rattus norvegicus [Moore 1975]
- androstenedione + NADPH + H+ -> 5alpha-androstan-3,17-dione + NADP+; Homo sapiens, Rattus norvegicus, Macaca fascicularis, Solanum lycopersicum [Delos 1994, Levy 1995, Rosati 2005, Peng 2020]
- androstenedione + NADPH + H+ => 5alpha-androstan-3,17-dione + NADP+; Rattus norvegicus [Moore 1975]
- campestenone + NADPH -> 5alpha-campestan-3-one + NADP+ (reduction at very low levels); Solanum lycopersicum [Rosati 2005]
- cholest-4-en-3-one + NADPH -> 5-alpha-cholestan-3-one + NADP+; Rattus norvegicus, Sus scrofa, Gallus gallus, Mus musculus, Homo sapiens, Oryctolagus cuniculus, Mesocricetus auratus, Chinchilla chinchilla, Xenopus laevis [Wilton 1976, Enderle-Schmitt 1989, Watkins 1986a, Watkins 1985, Frederiksen 1971, Watkins 1986b, Graef 1981, Lotz 1980, Sholiton 1980, Thouvenot 1980, Kondo 1986, Blohm 1980, Koninckx 1979, Voigt 1973, Moore 1976, Wallace 1975, Moore 1974, Scheer 1983, Cowan 1979, Shefer 1965, Jurman 1982]
- cholest-4-en-3-one + NADPH => 5-alpha-cholestan-3-one + NADP+ (mammalian enzymes: no reverse reaction, first step in reverse direction (enolization) occurs, but energy barrier for hydride abstraction is extremely high); Rattus norvegicus [Moore 1975]
- cortexolone + NADPH => 17alpha,21-dihydroxy-5alpha-pregnan-3,20-dione + NADP+; Rattus norvegicus [Moore 1975]
- corticosterone + NADPH + H+ -> 5alpha-dihydrocorticosterone + NADP+; Rhinella arenarum [Tesone 2012]
- corticosterone + NADPH + H+ <=> 5alpha-dihydrocorticosterone + NADP+; Homo sapiens, Macaca fascicularis [Levy 1995]
- deoxycorticosterone + NADPH -> 21-hydroxy-5alpha-pregnan-3,20-dione; Homo sapiens, Rattus norvegicus, Macaca fascicularis [Delos 1994, Levy 1995]
- deoxycorticosterone + NADPH => 21-hydroxy-5alpha-pregnan-3,20-dione; Rattus norvegicus [Moore 1975]
- epitestosterone + NADPH => ?; Rattus norvegicus [Moore 1975]
- progesterone + NADPH + H+ -> 5alpha-pregnan-3,20-dione + NADP+; Homo sapiens, Rattus norvegicus, Macaca fascicularis [Tian 1995, Levy 1995, Liu 2008, Sanchez 2008b, Peng 2020]
- progesterone + NADPH + H+ -> 5alpha-pregnan-3-20-dione + NADP+; Rattus norvegicus, Digitalis lanata, Homo sapiens, Arabidopsis thaliana, Solanum lycopersicum [Bertics 1984a, Wendroth 1990, Bertics 1985, Bertics 1984b, Holt 1990a, Holt 1990b, Metcalf 1989, Campbell 1989, Cheng 1975a, Ichihara 1987, Cheng 1975b, Rosati 2005]
- progesterone + NADPH + H+ <=> 5alpha-pregnan-3-20-dione + NADP+; Rattus norvegicus [Krause 1980, Karavolas 1993]
- progesterone + NADPH + H+ => 5alpha-pregnan-3,20-dione + NADP+; Rattus norvegicus [Moore 1975]
- testosterone + NADPH + H+ -> 17beta-hydroxy-5alpha-androstan-3-one + NADP+; Rattus norvegicus, Homo sapiens, Xenopus laevis, Macaca fascicularis, Sus scrofa, Penicillium crustosum [Wilton 1976, Sholiton 1980, Thouvenot 1980, Scheer 1983, Jurman 1982, Wigley 1994, Quemener 1994, Levy 1995, Cooke 1997, Kaefer 1996, Ranjan 2002, Flores 2003, Liu 2008, Carneiro 2008, Karnsomwan 2017]
- testosterone + NADPH + H+ -> 5alpha-dihydrotestosterone + NADP+; Homo sapiens, Rattus norvegicus, Solanum lycopersicum, Mesocricetus auratus, Rhinella arenarum [Metcalf 1989, Lee 2004, Woelfling 2004, Rosati 2005, Borst 2007, Rittmaster 2008, Hirata 2007, Onen 2007, Sanchez 2008a, Bratoeff 2007, Amory 2008, Assinder 2008, Tesone 2012, Peng 2020]
- testosterone + NADPH + H+ -> 5alpha-dihydrotestosterone + NADP+ (reaction mechanism); Homo sapiens [Occhiato 2004]
- testosterone + NADPH + H+ -> 5alpha-dihydrotestosterone + NADP+ (very low activity); Rattus norvegicus [Cheng 1975a]
- testosterone + NADPH + H+ -> 5alpha-dihydrotestosterone + NADP+ + H+; Rattus norvegicus, Homo sapiens, Mesocricetus auratus [Hirata 2007, Hosoda 2007, Appell 2007, Cussenot 2007, Amory 2007, Bratoeff 2007, Tindall 2008]
- testosterone + NADPH + H+ <=> 5alpha-dihydrotestosterone + NADP+; Homo sapiens [Wang 2010]
- testosterone + NADPH + H+ <=> androstan-3alpha,17beta-diol + androstan-3beta,17beta-diol + 5alpha-dihydrotestosterone; Rattus norvegicus [McGuire 1960]
- testosterone + NADPH + H+ <=> androstan-3alpha,17beta-diol + androstan-3beta,17beta-diol + 5alpha-dihydrotestosterone (reversible in the presence of coenzyme Q10 as electron-acceptor, electrons are transferred from NADPH to coenzyme Q10 via the enzyme NADPH:coenzyme Q10-oxidoreductase and then to testosterone); Rattus norvegicus [Golf 1974]
- testosterone + NADPH + H+ => 17beta-hydroxy-5alpha-androstan-3-one + NADP+; Rattus norvegicus [Moore 1975]
- testosterone + NADPH + H+ => 5alpha-dihydrotestosterone + NADP+ + H+; Homo sapiens [McCarthy 2007]

Cofactors:
- NADH: low avtivity; Sus scrofa [Watkins 1986a]
- NADH: no activity; Rattus norvegicus [Frederiksen 1971, Shefer 1965]
- absolute requirement for NADPH in rat epididymis; Sus scrofa, Rattus norvegicus [Watkins 1986a, Frederiksen 1971, Lotz 1980, Shefer 1965]
- absolute requirement for NADPH in rat liver; Rattus norvegicus [Shefer 1965]
- no cofactor: NADH; Homo sapiens [Peng 2020]
- coenzyme Q10; Rattus norvegicus [Golf 1974]
- NADP+; Mus musculus [Tanchuck 2009]
- NADPH; Rattus norvegicus, Digitalis lanata, Mus musculus, Homo sapiens, Sus scrofa, Gallus gallus, Oryctolagus cuniculus, Mesocricetus auratus, Chinchilla chinchilla, Xenopus laevis, Solanum lycopersicum [Li 1997, Krause 1980, Karavolas 1993, Bertics 1984a, Stuhlemmer 1996, Wilton 1976, Bertics 1985, Bertics 1984b, Roselli.C.E.; Snipes 1984, Holt 1990a, Holt 1990b, Metcalf 1989, Campbell 1989, Ichihara 1987, McGuire 1960, Golf 1974, Enderle-Schmitt 1989, Moore 1975, Watkins 1985, Watkins 1986b, Graef 1981, Sholiton 1980, Thouvenot 1980, Kondo 1986, Blohm 1980]
- NADPH; further papers [Koninckx 1979, Voigt 1973, Moore 1976, Wallace 1975, Moore 1974, Scheer 1983, Cowan 1979, Jurman 1982, Wigley 1994, Lee 2004, Cabeza 2004, Occhiato 2004, Woelfling 2004, Rosati 2005, Borst 2007, Rittmaster 2008, Liu 2008, Hirata 2007, Hosoda 2007, Carneiro 2008, Appell 2007, Onen 2007, Cussenot 2007, Sanchez 2008a, Baldinotti 2008]
- NADPH; further papers [Amory 2007, Bratoeff 2007, Tindall 2008, Amory 2008, Sanchez 2008b, Assinder 2008, Tanchuck 2009, Lin 2010, Srivilai 2017a, Srivilai 2017b]
- NADPH (absolute requirement for NADPH); Sus scrofa, Rattus norvegicus [Watkins 1986a, Frederiksen 1971, Lotz 1980, Shefer 1965, Bhattacharyya 1995]
- NADPH (cannot be replaced by NADH); Digitalis lanata, Rattus norvegicus [Wendroth 1990, Cheng 1975a, Cheng 1975b]
- NADPH (dependent); Homo sapiens [McCarthy 2007, Oliveira 2008]
- NADPH (the NADPH following amino acids of 5alpha-reductase are identified as NADPH-binding site: NLRKPGETGYK); Rattus norvegicus [Bhattacharyya 1995]

Enzyme: EC 1.3.1.22: 3-oxo-5alpha-steroid 4-dehydrogenase (NADP+).

References:
[Li 1997] Li, X.; Bertics, P.J.; Karavolas, H.J. Regional distribution of cytosolic and particulate 5alpha-dihydroprogesterone 3alpha-hydroxysteroid oxidoreductases in female rat brain (1997), J. Steroid Biochem. Mol. Biol., 60, 311-318.
[Krause 1980] Krause, J.E.; Karavolas, H.J. Subcellular location of hypothalamic progesterone metabolizing enzymes and evidence for distinct NADH- and NADPH-linked 3alpha-hydroxysteroid oxidoreductase activities (1980), J. Steroid Biochem., 13, 271-280.
[Karavolas 1993] Karavolas, H.J.; Hodges, D.R. Changes in pituitary, hypothalamic and brain progestin-metabolizing enzyme activities during lactation (1993), J. Steroid Biochem. Mol. Biol., 44, 299-303.
[Seitz 1994] Seitz, H.U.; Gaertner, D.E. Enzymes in cardenolide-accumulating shoot cultures of Digitalis purpurea (1994), Plant Cell Tissue Organ Cult., 38, 337-344.
[Bertics 1984a] Bertics, P.J.; Edman, C.F.; Karavolas, H.J. Potent inhibition of the hypothalamic progesterone 5alpha-reductase by a 5alpha-dihydroprogesterone analog (1984), J. Biol. Chem., 259, 107-111.
[Stuhlemmer 1996] Stuhlemmer, U.; Kreis, W. Cardenolide formation and activity of pregnane-modifying enzymes in cell suspension cultures, shoot cultures and leaves of Digitalis lanata (1996), Plant Physiol. Biochem., 34, 85-91.
[Lindemann 1997] Lindemann, P.; Luckner, M. Biosynthesis of pregnane derivatives in somatic embryos of Digitalis lanata (1997), Phytochemistry, 46, 507-513.
[Wilton 1976] Wilton, D.C. Is a Schiff base involved in the mechanism of the DELTA4-3-oxo steroid 5alpha- or 5beta-reductases from mammalian liver? (1976), Biochem. J., 155, 487-491.
[Wendroth 1990] Wendroth, S.; Seitz, H.U. Characterization and localization of progesterone 5alpha-reductase from cell cultures of foxglove (Digitalis lanata EHRH) (1990), Biochem. J., 266, 41-46.
[Bertics 1985] Bertics, P.J.; Karavolas, H.J. Pituitary progesterone 5alpha-reductase: solubilization and partial characterization (1985), J. Steroid Biochem., 22, 795-802.
[Bertics 1984b] Bertics, P.J.; Karavolas, H.J. Partial characterization of the microsomal and solubilized hypothalamic progesterone 5alpha-reductase (1984), J. Steroid Biochem., 21, 305-314.
[Roselli.C.E.; Snipes 1984] Roselli.C.E.; Snipes, C.A. Progesterone 5alpha-reductase in mouse brain (1984), Brain Res., 305, 197-202.
[Holt 1990a] Holt, D.A.; Levy, M.A.; Oh, H.J.; Erb, J.M.; Heaslip, J.I.; Brandt, M.; Lan-Hargest, H.Y.; Metcalf, B.W. Inhibition of steroid 5alpha-reductase by unsaturated 3-carboxysteroids (1990), J. Med. Chem., 33, 943-950.
[Holt 1990b] Holt, D.A.; Levy, M.A.; Ladd, D.L.; Oh, H.J.; Erb, J.M.; Heaslip, J.I.; Brandt, M.; Metcalf, B.M. Steroidal A ring aryl carboxylic acids: a new class of steroid 5alpha-reductase inhibitors (1990), J. Med. Chem., 33, 937-942.
[Metcalf 1989] Metcalf, B.W.; Holt, D.A.; Levy, M.A.; Erb, J.M.; Heaslip, J.I.; Brandt, M.; Oh, H.J. Potent inhibition of human steroid 5alpha-reductase (EC 1.3.1.30) by 3-androstene-3-carboxylic acids (1989), Bioorg. Chem., 17, 372-376.
[Campbell 1989] Campbell, J.S.; Karavolas, H.J. The kinetic mechanism of the hypothalamic progesterone 5alpha-reductase (1989), J. Steroid Biochem., 32, 283-289.
[Cheng 1975a] Cheng, Y.J.; Karavolas, H.J. Properties and subcellular distribution of DELTA4-steroid (progesterone) 5alpha-reductase in rat anterior pituitary (1975), Steroids, 26, 57-71.
[Ichihara 1987] Ichihara, K.; Tanaka, C. Specific stimulation of steroid 5alpha-reductase solubilized from rat liver microsomes by endogenous phosphatidylserine (1987), Biochem. Biophys. Res. Commun., 149, 482-487.
[Cheng 1975b] Cheng, Y.J.; Karavolas, H.J. Subcellular distribution and properties of progesterone (delta4-steroid) 5alpha-reductase in rat medial basal hypothalamus (1975), J. Biol. Chem., 250, 7997-8003.
[McGuire 1960] McGuire, J.S.; Hollis, V.W.; Tomkins, G.M. Some characteristics of the microsomal steroid reductase (5alpha) of rat liver (1960), J. Biol. Chem., 235, 3112-3117.
[Golf 1974] Golf, S.W.; Graef, V.; Staudinger, H. Studies on the mechanism of the DELTA-4-3-oxosteroid-5alpha-reduction in rat liver microsomes (1974), Hoppe-Seyler's Z. Physiol. Chem., 355, 1499-1507.
[Enderle-Schmitt 1989] Enderle-Schmitt, U.; Neuhaus, C.; Aumuller, G. Solubilization of nuclear steroid 5alpha-reductase from rat ventral prostate (1989), Biochim. Biophys. Acta, 987, 21-28.
[Moore 1975] Moore, R.J.; Wilson, J.D. Reduced nicotinamide adenine dinucleotide phosphate delta4-3-ketosteroid 5alpha-oxidoreductase (rat ventral prostate) (1975), Methods Enzymol., 36A, 466-474.
[Watkins 1986a] Watkins, W.J.; Goldring, C.E.P.; Gower, D.B. Properties of 4-ene-5alpha-reductase in porcine testicular microsomes (1986), Biochem. Soc. Trans., 14, 339-340.
[Watkins 1985] Watkins, W.J.; Gower, D.B. DELTA4-Steroid 5alpha-reductase activity in porcine testicular microsomes (1985), Biochem. Soc. Trans., 13, 187-188.
[Frederiksen 1971] Frederiksen, D.W.; Wilson, J.D. Partial characterization of the nuclear reduced nicotinamide adenine dinucleotide phosphate: DELTA 4-3-ketosteroid 5alpha-oxidoreductase of rat prostate (1971), J. Biol. Chem., 246, 2584-2593.
[Watkins 1986b] Watkins, W.J.; Wilson, L.; Gower, D.B. Solubilization of 4-ene-5alpha-reductase from porcine testicular microsomes (1986), Biochem. Soc. Trans., 14, 979.
[Graef 1981] Graef, V.; Golf, S.W.; Tuschen, M. NADPH: 4-ene-3-oxosteroid-5alpha-reductase and NADH: 4-ene-3-oxosteroid-5alpha-reductase in liver microsomes of different species of animals (1981), J. Steroid Biochem., 14, 883-887.
[Lotz 1980] Lotz, W. Importance of 5alpha-reduction for the trophic effects of androgens on rat accessory sex organs and LH control (1980), J. Steroid Biochem., 13, 1261-1264.
[Sholiton 1980] Sholiton, L.J.; Grossman, C.J.; Taylor, B.B. Rat thymic homogenates convert testosterone to androgenic metabolites (1980), J. Steroid Biochem., 13, 1365-1367.
[Thouvenot 1980] Thouvenot, D.; Morfin, R.F. Interferences of zearalenone, zearalanol or estradiol-17beta with the steroid-metabolizing enzymes of the human prostate gland (1980), J. Steroid Biochem., 13, 1337-1345.
[Kondo 1986] Kondo, K.; Aono, T.; Furubayashi, Y.; Terada, N.; Matsumoto, K. Hormonal regulation of activities of 4-ene-5alpha-reductase and 17beta-ol-dehydrogenase in adult androgene-sterilized rat ovaries (1986), J. Steroid Biochem., 13, 703-705.
[Blohm 1980] Blohm, T.R.; Metcalf, B.W.; Laughlin, M.E.; Sjoerdsma, A.; Schatzman, G.L. Inhibition of testosterone 5alpha-reductase by a proposed enzyme-activated, active site-directed inhibitor (1980), Biochem. Biophys. Res. Commun., 95, 273-280.
[Koninckx 1979] Koninckx, P.; Verhoeven, G.; Heyns, W.; De Moore, P. Biochemical characterization of the NADPH: 4-ene-3-ketosteroid 5alpha-oxidoreductase in rat ovarian suspension cultures (1979), J. Steroid Biochem., 10, 325-333.
[Voigt 1973] Voigt, W.; Hsia, S.I. Further studies on testosterone 5 -reductase of human skin. Structural features of steroid inhibitors (1973), J. Biol. Chem., 248, 4280-4285.
[Moore 1976] Moore, R.J.; Wilson, J.D. Steroid 5alpha-reductase in cultured human fibroblasts. Biochemical and genetic evidence for two distinct enzyme activities (1976), J. Biol. Chem., 251, 5895-5900.
[Wallace 1975] Wallace, A.M.; Grant, J.K. Effect of zinc on androgen metabolism in the human hyperplastic prostate (1975), Biochem. Soc. Trans., 3, 540-542.
[Moore 1974] Moore, R.J.; Wilson, J.D. Extraction of the reduced nicotinamide adenine dinucleotide phosphate:delta 4-3-ketosteroid-5-alpha oxidoreductase of rat prostate with digitonin and potassium chloride (1974), Biochemistry, 13, 450-456.
[Scheer 1983] Scheer, H.; Robaire, B. Solubilization and partial characterization of rat epididymal delta 4-steroid 5alpha-reductase (cholestenone 5alpha-reductase) (1983), Biochem. J., 211, 65-74.
[Cowan 1979] Cowan, R.A.; Cook, B.; Cowan, S.K.; Grant, J.K.; Sirett, D.A.N.; Wallace, A.M. Testosterone 5alpha-reductase and the accumulation of dihydrotestosterone in benign prostatic hyperplasia (1979), J. Steroid Biochem., 11, 609-613.
[Shefer 1965] Shefer, S.; Hauser, S.; Mosbach, E.H. Studies on the biosynthesis of 5alpha-cholestan-3beta-ol 1.Cholestenone of rat liver (1965), J. Biol. Chem., 241, 946-952.
[Jurman 1982] Jurman, M.E.; Erulkar, S.D.; Krieger, N.R. Testosterone 5alpha-reductase in spinal cord of Xenopus laevis (1982), J. Neurochem., 38, 657-661.
[Bhattacharyya 1995] Bhattacharyya, A.K.; Chavan, A.J.; Haley, B.E.; Taylor, M.F.; Collins, D.C. Identification of the NADP(H) binding site of rat liver microsomal 5alpha-reductase (isoenzyme-1): purification of a photolabeled peptide corresponding to the adenine binding domain (1995), Biochemistry, 34, 3663-3669.
[Tian 1995] Tian, G.; Mook, R.; Moss, M.L.; Frye, S.V. Mechanism of time-dependent inhibition of 5alpha-reductases by delta 1-4-azasteroids: Toward perfection of rates of time-dependent inhibition by using ligand-binding energies (1995), Biochemistry, 34, 13453-13459.
[Wigley 1994] Wigley, W.C.; Prihoda, J.S.; Mowszowicz, I.; Mendonca, B.B.; New, M.I.; Wilson, J.D.; Russel, D.W. Natural mutagenesis study of the human steroid 5alpha-reductase 2 isozyme (1994), Biochemistry, 33, 1265-1270.
[Quemener 1994] Quemener, E.; Amet, Y.; Fournier, G.; Di Stefano, S.; Abalain, J.H.; Floch, H.H. Glyosylated nature of testosterone 5alpha-reductase 2 purified from human prostate (1994), Biochem. Biophys. Res. Commun., 205, 296-274.
[Delos 1994] Delos, S.; Iehle, C.; Martin, M.; Raynaud, J.P. Inhibition of the activity of basic 5alpha-reductase (type 1) detected in DU 145 cells and expressed in insect cells (1994), J. Steroid Biochem. Mol. Biol., 48, 347-352.
[Levy 1995] Levy, M.A.; Brandt, M.; Sheedy, K.M.; Holt, D.A.; Heaslip, J.I.; Trill, J.J.; Ryan, P.J.; Morris, R.A.; Garrison, L.M.; Bergsma, D.J. Cloning, expression and functional characterization of type 1 and type 2 steroid 5alpha-reductase from cynomolgus monkey: comparison with human and rat isoenzymes (1995), J. Steroid Biochem. Mol. Biol., 52, 307-319.
[Cooke 1997] Cooke, G.M.; Pothier, F.; Murphy, B.D. The effects of progesterone, 4,16-androstadien-3-one and MK-434 on the kinetics of pig testis microsomal testosterone-4-ene 5alpha-reductase activity (1997), J. Steroid Biochem. Mol. Biol., 60, 353-359.
[Kaefer 1996] Kaefer, M.; Audia, J.E.; Bruchovsky, N.; Goode, R.L.; Hsiao, K.C.; Leibovitch, I.Y.; Krushinski, J.H.; Lee, C; Steidle, C.P.; et al. Charaterization of type I 5alpha-reductase activity in DU145 human prostatic adenocarcinoma cells (1996), J. Steroid Biochem. Mol. Biol., 58, 195-205.
[Killian 2003] Killian, J.; Pratis, K.; Clifton, R.J.; Stanton, P.G.; Robertson, D.M.; O'Donnell, L. 5alpha-reductase isoenzymes 1 and 2 in the rat testis during postnatal development (2003), Biol. Reprod., 68, 1711-1718.
[Lee 2004] Lee, H.H.; Ho, C.T.; Lin, J.K. Theaflavin-3,3'-digallate and penta-O-galloyl-beta-D-glucose inhibit rat liver microsomal 5alpha-reductase activity and the expression of androgen receptor in LNCaP prostate cancer cells (2004), Carcinogenesis, 25, 1109-1118.
[Cabeza 2004] Cabeza, M.; Flores, E.; Heuze, I.; Sanchez, M.; Bratoeff, E.; Ramirez, E.; Francolugo, V.A. Novel 17 substituted pregnadiene derivatives as 5alpha-reductase inhibitors and their binding affinity for the androgen receptor (2004), Chem. Pharm. Bull., 52, 535-539.
[Occhiato 2004] Occhiato, E.G.; Guarna, A.; Danza, G.; Serio, M. Selective non-steroidal inhibitors of 5alpha-reductase type 1 (2004), J. Steroid Biochem. Mol. Biol., 88, 1-16.
[Ranjan 2002] Ranjan, M.; Diffley, P.; Stephen, G.; Price, D.; Walton, T.J.; Newton, R.P. Comparative study of human steroid 5alpha-reductase isoforms in prostate and female breast skin tissues: sensitivity to inhibition by finasteride and epristeride (2002), Life Sci., 71, 115-126.
[Flores 2003] Flores, E.; Cabeza, M.; Quiroz, A.; Bratoeff, E.; Garcia, G.; Ramirez, E. Effect of a novel steroid (PM-9) on the inhibition of 5alpha-reductase present in Penicillium crustosum broths (2003), Steroids, 68, 271-275.
[Woelfling 2004] Woelfling, J.; Hackler, L.; Mernyak, E.; Schneider, G.; Toth, I.; Szecsi, M.; Julesz, J.; Sohar, P.; Csampai, A. Neighboring group participation. Part 15. Stereoselective synthesis of some steroidal tetrahydrooxazin-2-ones, as novel presumed inhibitors of human 5alpha-reductase (2004), Steroids, 69, 451-460.
[Rosati 2005] Rosati, F.; Bardazzi, I.; De Blasi, P.; Simi, L.; Scarpi, D.; Guarna, A.; Serio, M.; Racchi, M.L.; Danza, G. 5alpha-Reductase activity in Lycopersicon esculentum: cloning and functional characterization of LeDET2 and evidence of the presence of two isoenzymes (2005), J. Steroid Biochem. Mol. Biol., 96, 287-299.
[Borst 2007] Borst, S.E.; Conover, C.F.; Carter, C.S.; Gregory, C.M.; Marzetti, E.; Leeuwenburgh, C.; Vandenborne, K.; Wronski, T.J. Anabolic effects of testosterone are preserved during inhibition of 5alpha-reductase (2007), Am. J. Physiol. Endocrinol. Metab., 293, E507-E514.
[Rittmaster 2008] Rittmaster, R.S. 5alpha-reductase inhibitors in benign prostatic hyperplasia and prostate cancer risk reduction (2008), Best Pract. Res. Clin. Endocrinol. Metab., 22, 389-402.
[Liu 2008] Liu, S.; Yamauchi, H. Different patterns of 5alpha-reductase expression, cellular distribution, and testosterone metabolism in human follicular dermal papilla cells (2008), Biochem. Biophys. Res. Commun., 368, 858-864.
[Hirata 2007] Hirata, N.; Tokunaga, M.; Naruto, S.; Iinuma, M.; Matsuda, H. Testosterone 5alpha-reductase inhibitory active constituents of Piper nigrum leaf (2007), Biol. Pharm. Bull., 30, 2402-2405.
[McCarthy 2007] McCarthy, A.R.; Hartmann, R.W.; Abell, A.D. Evaluation of 4-substituted bicyclic pyridones as non-steroidal inhibitors of steroid 5alpha-reductase (2007), Bioorg. Med. Chem. Lett., 17, 3603-3607.
[Hosoda 2007] Hosoda, S.; Hashimoto, Y. 3,3-diphenylpentane skeleton as a steroid skeleton substitute: novel inhibitors of human 5alpha-reductase 1 (2007), Bioorg. Med. Chem. Lett., 17, 5414-5418.
[Carneiro 2008] Carneiro, M.M.; Morsch, D.M.; Camargos, A.F.; Reis, F.M.; Spritzer, P.M. Androgen receptor and 5alpha-reductase are expressed in pelvic endometriosis (2008), BJOG, 115, 113-117.
[Appell 2007] Appell, R.A. Male lower urinary tract symptoms: treatment with alpha-blockers, 5-alpha-reductase inhibitors, antimuscarinics, or a combination (2007), Curr. Urol. Rep., 8, 370-372.
[Onen 2007] Onen, I.H.; Ekmekci, A.; Eroglu, M.; Polat, F.; Biri, H. The association of 5alpha-reductase II (SRD5A2) and 17 hydroxylase (CYP17) gene polymorphisms with prostate cancer patients in the Turkish population (2007), DNA Cell Biol., 26, 100-107.
[Cussenot 2007] Cussenot, O.; Azzouzi, A.R.; Nicolaiew, N.; Mangin, P.; Cormier, L.; Fournier, G.; Valeri, A.; Cancel-Tassin, G. Low-activity V89L variant in SRD5A2 is associated with aggressive prostate cancer risk: an explanation for the adverse effects observed in chemoprevention trials using 5-alpha-reductase inhibitors (2007), Eur. Urol., 52, 1082-1087.
[Sanchez 2008a] Sanchez, P.; Torres, J.M.; Vilchez, P.; Del Moral, R.G.; Ortega, E. Effects of sulpiride on mRNA levels of steroid 5alpha-reductase isozymes in prostate of adult rats (2008), IUBMB Life, 60, 68-72.
[Baldinotti 2008] Baldinotti, F.; Majore, S.; Fogli, A.; Marrocco, G.; Ghirri, P.; Vuerich, M.; Tumini, S.; Boscherini, B.; Vetri, M.; Scommegna, S.; Rinaldi, R.; Simi, P.; Grammatico, P. Molecular characterization of 6 unrelated Italian patients with 5alpha-reductase type 2 deficiency (2008), J. Androl., 29, 20-28.
[Amory 2007] Amory, J.K.; Wang, C.; Swerdloff, R.S.; Anawalt, B.D.; Matsumoto, A.M.; Bremner, W.J.; Walker, S.E.; Haberer, L.J.; Clark, R.V. The effect of 5alpha-reductase inhibition with dutasteride and finasteride on semen parameters and serum hormones in healthy men (2007), J. Clin. Endocrinol. Metab., 92, 1659-1665.
[Bratoeff 2007] Bratoeff, E.; Sainz, T.; Cabeza, M.; Heuze, I.; Recillas, S.; Perez, V.; Rodriguez, C.; Segura, T.; Gonzales, J.; Ramirez, E. Steroids with a carbamate function at C-17, a novel class of inhibitors for human and hamster steroid 5alpha-reductase (2007), J. Steroid Biochem. Mol. Biol., 107, 48-56.
[Tindall 2008] Tindall, D.J.; Rittmaster, R.S. The rationale for inhibiting 5alpha-reductase isoenzymes in the prevention and treatment of prostate cancer (2008), J. Urol., 179, 1235-1242.
[Amory 2008] Amory, J.K.; Anawalt, B.D.; Matsumoto, A.M.; Page, S.T.; Bremner, W.J.; Wang, C.; Swerdloff, R.S.; Clark, R.V. The effect of 5alpha-reductase inhibition with dutasteride and finasteride on bone mineral density, serum lipoproteins, hemoglobin, prostate specific antigen and sexual function in healthy young men (2008), J. Urol., 179, 2333-2338.
[Sanchez 2008b] Sanchez, P.; Torres, J.M.; Gavete, P.; Ortega, E. Effects of swim stress on mRNA and protein levels of steroid 5alpha-reductase isozymes in prefrontal cortex of adult male rats (2008), Neurochem. Int., 52, 426-431.
[Assinder 2008] Assinder, S.J. Oxytocin increases 5alpha -reductase activity of human prostate epithelial cells, but not stromal cells (2008), Prostate, 68, 115-121.
[Oliveira 2008] Oliveira, O.L.; Koff, W.J.; Muraro, F.; Santos, E.B.; Gomes Soares, D.F.; Trindade, V.M. Steroid 5-alpha reductase type 2 activity in biopsies from malignant and normal prostatic tissues (2008), Clin. Chim. Acta, 391, 36-40.
[Tanchuck 2009] Tanchuck, M.A.; Long, S.L.; Ford, M.M.; Hashimoto, J.; Crabbe, J.C.; Roselli, C.E.; Wiren, K.M.; Finn, D.A. Selected line difference in the effects of ethanol dependence and withdrawal on allopregnanolone levels and 5alpha-reductase enzyme activity and expression (2009), Alcohol. Clin. Exp. Res., 33, 2077-2087.
[Wang 2010] Wang, X.; Liao, J.; Yin, D.; Zhan, F.; Dai, S.; Xie, G.; Sang, X. Establishment of a novel model for studying the effects of extracts of Chinese herb medicine on human type II 5alpha-reductase in vitro. (2010), Yakugaku Zasshi, 130, 1207-1214.
[Lin 2010] Lin, S.F.; Lin, Y.H.; Lin, M.; Kao, Y.F.; Wang, R.W.; Teng, L.W.; Chuang, S.H.; Chang, J.M.; Yuan, T.T.; Fu, K.C.; Huang, K.P.; Lee, Y.S.; Chiang, C.C.; Yang, S.C.; Lai, C.L.; Liao, C.B.; Chen, P.; Lin, Y.S.; Lai, K.T.; Huang, H.J.; Yang, J.Y.; Liu, C.W.; Wei, W.Y.; Chen, C.K.; Hiipakka, R.A.; Liao, S.; Huang, J.J. Synthesis and structure-activity relationship of 3-O-acylated (-)-epigallocatechins as 5?-reductase inhibitors (2010), Eur. J. Med. Chem., 45, 6068-6076.
[Tesone 2012] Tesone, A.J.; Regueira, E.; Canosa, L.F.; Ceballos, N.R. 5alpha-Reductase, an enzyme regulating glucocorticoid action in the testis of Rhinella arenarum (Amphibia: Anura) (2012), Gen. Comp. Endocrinol., 176, 500-506.
[Srivilai 2017a] Srivilai, J.; Rabgay, K.; Khorana, N.; Waranuch, N.; Nuengchamnong, N.; Wisuitiprot, W.; Chuprajob, T.; Changtam, C.; Suksamrarn, A.; Chavasiri, W.; Sornkaew, N.; Ingkaninan, K. Anti-androgenic curcumin analogues as steroid 5-alpha reductase inhibitors (2017), Med. Chem. Res., 26, 1550-1556.
[Srivilai 2017b] Srivilai, J.; Rabgay, K.; Khorana, N.; Waranuch, N.; Nuengchamnong, N.; Wisuitiprot, W.; Chuprajob, T.; Changtam, C.; Suksamrarn, A.; Chavasiri, W.; Sornkaew, N.; Ingkaninan, K. Anti-androgenic curcumin analogues as steroid 5-alpha reductase inhibitors (2017), Med. Chem. Res., 26, 1550-1556 .
[Wu 2017] Wu, Y.; Li, L.; Zhou, S.; Shen, Q.; Lin, H.; Zhu, Q.; Sun, J.; Ge, R.S. Apigenin inhibits rat neurosteroidogenic 5alpha-reductase 1 and 3alpha-hydroxysteroid dehydrogenase (2017), Neurochem. Int., 110, 84-90 .
[Guo 2017] Guo, J.; Li, L.; Zhou, S.; Su, Y.; Li, X.; Sun, J.; Ge, R.S. Butylated hydroxyanisole alters rat 5alpha-reductase and 3alpha-hydroxysteroid dehydrogenase Implications for influences of neurosteroidogenesis (2017), Neurosci. Lett., 653, 132-138 .
[Karnsomwan 2017] Karnsomwan, W.; Netcharoensirisuk, P.; Rungrotmongkol, T.; De-Eknamkul, W.; Chamni, S. Synthesis, biological evaluation and molecular docking of avicequinone C analogues as potential steroid 5alpha-reductase inhibitors (2017), Chem. Pharm. Bull., 65, 253-260 .
[Peng 2020] Peng, H.M.; Valentin-Goyco, J.; Im, S.C.; Han, B.; Liu, J.; Qiao, J.; Auchus, R.J. Expression in Escherichia Coli, purification, and functional reconstitution of human steroid 5alpha-reductases (2020), Endocrinology, 161, bqaa117 .
[Gent 2019] Gent, R.; du Toit, T.; Swart, A.C. 11alpha-Hydroxyprogesterone, a potent 11alpha-hydroxysteroid dehydrogenase inhibitor, is metabolised by steroid-5alpha-reductase and cytochrome P450 17alpha-hydroxylase/17,20-lyase to produce C11alpha-derivatives of 21-deoxycortisol and 11-hydroxyandrostenedione in vitro (2019), J. Steroid Biochem. Mol. Biol., 191, 105369 .